Left side:
- (6Z)-hexadecenoyl-CoA [(6Z)-hexadecenoyl-CoA(4−)]: CHEBI:74339; formula C37H60N7O17P3S, charge -4; SMILES CCCCCCCCC/C=C\CCCCC(=O)SCCNC(=O)CCNC(=O)[C@H](O)C(C)(C)COP(=O)([O-])OP(=O)([O-])OC[C@H]1O[C@@H](n2cnc3c(N)ncnc32)[C@H](O)[C@@H]1OP(=O)([O-])[O-]
- oxidized [electron-transfer flavoprotein]: GENERIC:10685; reactive part FAD (CHEBI:57692)
- H(+) [hydron]: CHEBI:15378; formula H, charge 1; SMILES [H+]
Right side:
- (2E,6Z)-hexadecadienoyl-CoA [(2E,6Z)-hexadecadienoyl-CoA(4−)]: CHEBI:232761; formula C37H58N7O17P3S, charge -4; SMILES CCCCCCCCC/C=C\CC/C=C/C(=O)SCCNC(=O)CCNC(=O)[C@H](O)C(C)(C)COP(=O)([O-])OP(=O)([O-])OC[C@H]1O[C@@H](n2cnc3c(N)ncnc32)[C@H](O)[C@@H]1OP(=O)([O-])[O-]
- reduced [electron-transfer flavoprotein]: GENERIC:10686; reactive part FADH2 (CHEBI:58307)
Reaction SMILES (left to right): CCCCCCCCC/C=C\CCCCC(=O)SCCNC(=O)CCNC(=O)[C@H](O)C(C)(C)COP(=O)([O-])OP(=O)([O-])OC[C@H]1O[C@@H](N2C=NC3=C2N=CN=C3N)[C@H](O)[C@@H]1OP(=O)([O-])[O-].CC1=CC2=C(C=C1C)N(C[C@H](O)[C@H](O)[C@H](O)COP(=O)([O-])OP(=O)([O-])OC[C@H]1O[C@@H](N3C=NC4=C3N=CN=C4N)[C@H](O)[C@@H]1O)C1=NC(=O)[N-]C(=O)C1=N2.[H+]>>CCCCCCCCC/C=C\CC/C=C/C(=O)SCCNC(=O)CCNC(=O)[C@H](O)C(C)(C)COP(=O)([O-])OP(=O)([O-])OC[C@H]1O[C@@H](N2C=NC3=C2N=CN=C3N)[C@H](O)[C@@H]1OP(=O)([O-])[O-].CC1=CC2=C(C=C1C)N(C[C@H](O)[C@H](O)[C@H](O)COP(=O)([O-])OP(=O)([O-])OC[C@H]1O[C@@H](N3C=NC4=C3N=CN=C4N)[C@H](O)[C@@H]1O)C1=C(N2)C(=O)NC(=O)N1
Status: preliminary, chemically balanced.

Enzymes curated in Swiss-Prot (13 proteins, 6 organisms):
- Bos taurus (Bovine): ACADVL, Very long-chain specific acyl-CoA dehydrogenase, mitochondrial (P48818; physiological direction left-to-right; by similarity)
- Homo sapiens (Human): ACADL, Long-chain specific acyl-CoA dehydrogenase, mitochondrial (P28330; physiological direction left-to-right; curator inference; PMID:17564966); ACADVL, Very long-chain acyl-CoA dehydrogenase, mitochondrial (P49748; physiological direction left-to-right; curator inference; PMID:17564966); ACAD9, Complex I assembly factor ACAD9, mitochondrial (Q9H845; physiological direction left-to-right; curator inference; PMID:16020546, PMID:17564966)
- Macaca fascicularis (Crab-eating macaque) (Cynomolgus monkey): ACADL, Long-chain specific acyl-CoA dehydrogenase, mitochondrial (Q60HI0; physiological direction left-to-right; by similarity); ACADVL, Very long-chain specific acyl-CoA dehydrogenase, mitochondrial (Q8HXY7; physiological direction left-to-right; by similarity)
- Mus musculus (Mouse): Acadvl, Very long-chain specific acyl-CoA dehydrogenase, mitochondrial (P50544; physiological direction left-to-right; by similarity); Acadl, Long-chain specific acyl-CoA dehydrogenase, mitochondrial (P51174; physiological direction left-to-right; by similarity); Acad9, Complex I assembly factor ACAD9, mitochondrial (Q8JZN5; physiological direction left-to-right; by similarity)
- Rattus norvegicus (Rat): Acad9, Complex I assembly factor ACAD9, mitochondrial (B1WC61; physiological direction left-to-right; by similarity); Acadl, Long-chain specific acyl-CoA dehydrogenase, mitochondrial (P15650; physiological direction left-to-right; by similarity); Acadvl, Very long-chain specific acyl-CoA dehydrogenase, mitochondrial (P45953; physiological direction left-to-right; by similarity)
- Sus scrofa (Pig): ACADL, Long-chain specific acyl-CoA dehydrogenase, mitochondrial (P79274; physiological direction left-to-right; by similarity)

Literature: PMID:26474213

These participants make up RHEA:83155: (6Z)-hexadecenoyl-CoA + oxidized [electron-transfer flavoprotein] + H(+) = (2E,6Z)-hexadecadienoyl-CoA + reduced [electron-transfer flavoprotein]
Gene Ontology function: GO:0004466 long-chain fatty acyl-CoA dehydrogenase activity
Comment: Inferred from experimental evidence in parent RHEA:17721.
Specific form of: a long-chain 2,3-saturated fatty acyl-CoA + oxidized [electron-transfer flavoprotein] + H(+) = a long-chain (2E)-enoyl-CoA + reduced [electron-transfer flavoprotein] (RHEA:17721)
